ramatroban
Homo sapiens, Comparative Toxicogenomics Database, MeSH C063119

Interactions in context:
- ramatroban binds to and affects the activity of PTGDR2 protein (PMID 16256979)
- ramatroban binds to and results in decreased activity of PTGDR2 protein (PMID 21916510)
- ramatroban inhibits the reaction [13,14-dihydro-15-ketoprostaglandin D2 binds to and results in increased activity of PTGDR2 protein] (PMID 16256979)
- ramatroban inhibits the reaction [15-deoxy-delta(12,14)-prostaglandin J2 binds to and results in increased activity of PTGDR2 protein] (PMID 16256979)
- ramatroban inhibits the reaction [15R-methyl prostaglandin D2 binds to and results in increased activity of PTGDR2 protein] (PMID 16256979)
- ramatroban inhibits the reaction [Indomethacin binds to and results in increased activity of PTGDR2 protein] (PMID 16256979)
- ramatroban inhibits the reaction [Prostaglandin D2 binds to and results in increased activity of PTGDR2 protein] (PMID 16256979)
